MNXR203298: reaction in the MetaNetX namespace

Reaction: propanoate (MNXM1094052) + taurine (MNXM282) = N-propanoyltaurine (MNXM1411850) + H2O (WATER)
Mass and charge balanced.

The same reaction in each source database:
- Rhea 81111: N-propanoyltaurine + H2O = propanoate + taurine
